Enzyme: oxazoline dehydrogenase
EC 1.3.3.16
Class: Oxidoreductases > Acting on the CH-CH group of donors > With oxygen as acceptor
Systematic name: a [protein]-2-oxazoline:oxygen oxidoreductase (2-oxazole-forming)
Also called: azoline oxidase; thiazoline oxidase; cyanobactin oxidase; patG (gene name); mcaG (gene name); artG (gene name); lynG (gene name); tenG (gene name)

Reaction
  (1) a [protein]-(1S,4R)-2-(C-substituted-aminomethyl)-4-acyl-2-thiazoline + O2 = a [protein]-(S)-2-(C-substituted-aminomethyl)-4-acyl-1,3-thiazole + H2O2
  (2) a [protein]-(S,S)-2-(C-substituted-aminomethyl)-4-acyl-2-oxazoline + O2 = a [protein]-(S)-2-(C-substituted-aminomethyl)-4-acyl-1,3-oxazole + H2O2
  (3) a [protein]-(S,S)-2-(C-substituted-aminomethyl)-4-acyl-5-methyl-2-oxazoline + O2 = a [protein]-(S)-2-(C-substituted-aminomethyl)-4-acyl-5-methyl-1,3-oxazole + H2O2

Substrates
  [protein]-(1S,4R)-2-(C-substituted-aminomethyl)-4-acyl-2-thiazoline; O2; [protein]-(S,S)-2-(C-substituted-aminomethyl)-4-acyl-2-oxazoline; [protein]-(S,S)-2-(C-substituted-aminomethyl)-4-acyl-5-methyl-2-oxazoline

Products
  [protein]-(S)-2-(C-substituted-aminomethyl)-4-acyl-1,3-thiazole; H2O2; [protein]-(S)-2-(C-substituted-aminomethyl)-4-acyl-1,3-oxazole; [protein]-(S)-2-(C-substituted-aminomethyl)-4-acyl-5-methyl-1,3-oxazole

Comment
  Contains FMN. This enzyme oxidizes 2-oxazoline, 5-methyl-2-oxazoline, and 2-thiazoline within peptides, which were formed by EC 6.2.2.2, oxazoline synthase, and EC 6.2.2.3, thiazoline synthase, to the respective pyrrole-type rings. The enzyme is found as either a stand-alone protein or as a domain within a multifunctional protein (the G protein) that also functions as a peptidase.

Orthologs
  oxazoline/thiazoline dehydrogenase (patGox, K05897)
  thiazoline dehydrogenase / protease (patG, K24454)

History
  EC 1.3.3.16 created 2020

References
  Li YM et al. From peptide precursors to oxazole and thiazole-containing peptide antibiotics: microcin B17 synthase. Science 274:1188-93 (1996) PMID:8895467
  Schmidt EW et al. Patellamide A and C biosynthesis by a microcin-like pathway in Prochloron didemni, the cyanobacterial symbiont of Lissoclinum patella. Proc Natl Acad Sci U S A 102:7315-20 (2005) PMID:15883371
  Bent AF et al. Structure of the cyanobactin oxidase ThcOx from Cyanothece sp. PCC 7425, the first structure to be solved at Diamond Light Source beamline I23 by means of S-SAD. Acta Crystallogr D Struct Biol 72:1174-1180 (2016) PMID:27841750
  Ghilarov D et al. Architecture of Microcin B17 Synthetase: An Octameric Protein Complex Converting  a Ribosomally Synthesized Peptide into a DNA Gyrase Poison. Mol Cell 73:749-762.e5 (2019) PMID:30661981
